FoxO signaling KEGG pathway; (B) ABC transporters KEGG pathway
Integrated Analysis of Transcriptome and Metabolome in the Brain After Cold Stress of Red Tilapia During Overwintering. Chenxi Zhu, et al. Int J Mol Sci. 2024 Dec;25(24). PMC11676689, F4

(A) FoxO signaling KEGG pathway; (B) ABC transporters KEGG pathway. Red indicates upregulation, green indicates downregulation, blue indicates both upregulation and downregulation

Automatic matches of the figure's words to Homo sapiens gene names (unchecked): SMAD4, SMAD3, NLK, SKP2, MDM2, BNIP3, ATG12, PTEN, SIRT1, INS, ATM, PEMT, CDK2, STAT3, KLF2, 100187907, AR, TH, ABCA12, CMC4, ABCB4, ARC, ABCB10, GLA, POT1, MB, LAP, TF, ME1, ABCD2
